Organism: Mus musculus
Source: miRTarBase
Content: experimentally tested microRNA to target interactions; genes are those of the organism named

Weak evidence from HITS-CLIP, PMID 19536157 (1):
- Cabp5 (calcium binding protein 5)

Weak evidence from HITS-CLIP, PMID 21258322 (102):
4930579G24Rik, Acot2, Adarb1, Afg3l1, Ap5z1, Azi2, B4galnt2, Bckdk, Birc5, C2cd2l, Camsap1, Cd163, Cds2, Cep97, Ces1g, Chic1, Cks1brt, Cntn2, Crtc3, Cyb5r1, Dhx8, Diaph2, Dlgap5, Dnajc18, Dnal1,
Dph6, Dzip1l, Eef2kmt, Elk1, Epb42, Erich5, Exoc8, Fitm2, Fktn, Gad2, Gga2, Gla, Gmip, Gng2, Hltf, Hnrnpc, Il11, Ilf3, Inip, Iws1, Kif1c, Lgr5, Lrrc14b, Lrrc3, Lrrc58,
Lsm11, Map3k20, Med16, Mettl2, Mmp25, Mrgprb1, Nav1, Ncbp3, Onecut3, Opa3, Orai3, Otud7b, P2rx7, Pdxk, Pigv, Pkd2, Pogk, Prdm2, Prpf31, Rad51d, Rapgef4, Rfxank, Rp2, Rpl7l1, Samd8,
Sfxn3, Sgpp2, Slc6a2, Slc7a2, Slx1b, Smpd4, Smyd4, Snx30, Synrg, Thap2, Timm17b, Tirap, Tmem50a, Tmppe, Trmt10a, Tstd3, Ttc23, Ube2c, Ubxn8, Usp22, Ybey, Ybx1, Zfp617, Zfp791, Zfp839,
Zfp959, Zfyve27

Weak evidence from HITS-CLIP, PMID 23142080 (6):
- Dlgap1 (DLG associated protein 1)
- Nacc2 (nucleus accumbens associated 2, BEN and BTB (POZ) domain containing)
- Slc22a15 (solute carrier family 22 (organic anion/cation transporter), member 15)
- Hs3st3b1 (heparan sulfate (glucosamine) 3-O-sulfotransferase 3B1)
- Carns1 (carnosine synthase 1)
- Kcnj10 (potassium inwardly-rectifying channel, subfamily J, member 10)

Weak evidence from HITS-CLIP, PMID 23597149 (2):
- Myo5c (myosin VC)
- Axl (AXL receptor tyrosine kinase)

Weak evidence from HITS-CLIP, PMID 25083871 (90):
5730455P16Rik, Abcd4, Adsl, Agtrap, Aida, Alox12, Asap3, Asxl2, AY074887, Btaf1, Ca5a, Ca5b, Ca9, Casp8, Ccdc167, Cd300a, Cdh1, Cimip3, Cpox, Csf3r, Cxcl11, Ddx11, Dkc1, Drc12, Eci1,
Epg5, Fbxo22, Fsd1l, Fxn, Gabpb2, Gemin8, Glrx2, Gnal, Gpi1, Gprc5c, Hemk2, Hsbp1l1, Hyal1, Il5ra, Il6st, Kif11, Kremen2, Lap3, Lmbrd1, Lpl, Lypla1, Mau2, Mcc, Miso1, Mob4,
Mprip, Ndufaf7, Nhsl1, Nol10, Nras, Ogdh, Pdk1, Pik3c2a, Plekhh1, Polr1e, Polr1g, Prss43, Psmb11, Ptpn7, Rmi2, Sec61b, Slc17a8, Slc23a1, Smug1, Spc24, Sppl2a, Stxbp4, Tecpr2, Tet1, Tmed5,
Tmod1, Tns4, Trim39, Ubxn2a, Uvssa, Veph1, Xcr1, Xpo7, Zdhhc20, Zfp169, Zfp553, Zfp882, Zfp933, Zwilch, Zyg11b

microRNA: mmu-miR-1896
